Terc (MGI:MGI:109558)
Organism: Mus musculus
Type: Gene Ontology causal activity model

Annotated activities:
- Terc acts causally upstream of or within cell population proliferation (occurs in bone marrow; acts on population of hematopoietic stem cell) [PMID 17554309]
- Terc acts causally upstream of or within telomere maintenance (occurs in cell; occurs in bone marrow) [PMID 15235603]
- Terc acts causally upstream of or within post-embryonic development [PMID 17554309]
- Terc acts causally upstream of or within telomere maintenance (occurs in cell; occurs in spleen) [PMID 15235603]
- Terc acts causally upstream of or within regulation of cell population proliferation (occurs in intestine) [PMID 11381263]
- Terc acts causally upstream of or within telomere maintenance [PMID 15367665]
- Terc acts causally upstream of or within determination of adult lifespan [PMID 15235603]
- Terc acts causally upstream of or within positive regulation of telomere maintenance via telomerase [PMID 17982445]
- Terc acts causally upstream of or within hematopoietic stem cell differentiation (occurs in bone marrow; results in acquisition of features of hematopoietic stem cell) [PMID 17554309]
- Terc has telomerase activity; occurs in oocyte [PMID 17982445]